Pathway: CTP biosynthesis via de novo pathway
Organism: Salmonella enteritidis PT4 (strain P125109)

Class: Pyrimidine metabolism

Sub-pathway: CTP from UDP
Step 2 of 2: CTP synthase, gene pyrG (SEN2792), UniProt B5QW41, EC 6.3.4.2
  UTP + L-glutamine + ATP + H2O = CTP + L-glutamate + ADP + phosphate + 2 H(+) [RHEA:26426]
  L-glutamine + H2O = L-glutamate + NH4(+) [RHEA:15889]
  UTP + NH4(+) + ATP = CTP + ADP + phosphate + 2 H(+) [RHEA:16597]
  Regulation: Allosterically activated by GTP, when glutamine is the substrate; GTP has no effect on the reaction when ammonia is the substrate. The allosteric effector GTP functions by stabilizing the protein conformation that binds the tetrahedral intermediate(s) formed during glutamine hydrolysis. Inhibited by the product CTP, via allosteric rather than competitive inhibition.
  Function: Catalyzes the ATP-dependent amination of UTP to CTP with either L-glutamine or ammonia as the source of nitrogen. Regulates intracellular CTP levels through interactions with the four ribonucleotide triphosphates.
  Evidence for the pathway: by sequence model
